Organism: Oryctolagus cuniculus
Source: CORUM
Cell line: striated muscle
Purification: cosedimentation through density gradients
Reference: PMID 10189375

Subunits (5):
- SGCD (sarcoglycan delta): Sarcoglycan delta
- SGCB (sarcoglycan beta): Beta-sarcoglycan
- SGCG (sarcoglycan gamma): Gamma-sarcoglycan
- SGCA (sarcoglycan alpha): Alpha-sarcoglycan
- SSPN (sarcospan): Sarcospan

Complex: Skeletal muscle sarcoglycan-sarcospan complex SG-SPN
The authors demonstrate that assembly of the SG subcomplex is a prerequisite for targeting SPN to the sarcolemma and that the SG- SPN subcomplex functions to stabilize alpha -dystroglycan to the muscle plasma membrane.
Functions: striated muscle contraction; skeletal muscle tissue development; striated muscle tissue development; plasma membrane
Disease: SGCB, SGCG and SGCD are involved in muscular dystrophy and cardiomyopathy (PMID:15117830).
